CUBAM-megalin complex
Organism: Rattus norvegicus
Source: CORUM 5.0

Subunits:
- Amn
- Cubn
- Lrp2